Type: natural product

Targets:
- TAS2R14 [TAS2R14] (agonist; pEC50 5.0; human; PMID 30009876)
- TAS2R8 [TAS2R8] (agonist; human; PMID 20022913)
- thioredoxin reductase 1 [Txnrd1] (inhibitor, inhibition; pIC50 5.5; rat; PMID 27002142)

Ligand: parthenolide